RHEA:86243: NAADP(+) + D-glucose 6-phosphate = NAADPH + 6-phospho-D-glucono-1,5-lactone + H(+)

Left side:
- NAADP(+) [nicotinate-adenine dinucleotide phosphate(4−)]: CHEBI:75967; formula C21H23N6O18P3, charge -4; SMILES Nc1ncnc2c1ncn2[C@@H]1O[C@H](COP(=O)([O-])OP(=O)([O-])OC[C@H]2O[C@@H]([n+]3cccc(C(=O)[O-])c3)[C@H](O)[C@@H]2O)[C@@H](O)[C@H]1OP(=O)([O-])[O-]
- D-glucose 6-phosphate [D-glucopyranose 6-phosphate(2−)]: CHEBI:61548; formula C6H11O9P, charge -2; SMILES O=P([O-])([O-])OC[C@H]1OC(O)[C@H](O)[C@@H](O)[C@@H]1O
Right side:
- NAADPH [NAADPH(5−)]: CHEBI:235461; formula C21H24N6O18P3, charge -5; SMILES Nc1ncnc2c1ncn2[C@@H]1O[C@H](COP(=O)([O-])OP(=O)([O-])OC[C@H]2O[C@@H](N3C=CCC(C(=O)[O-])=C3)[C@H](O)[C@@H]2O)[C@@H](O)[C@H]1OP(=O)([O-])[O-]
- 6-phospho-D-glucono-1,5-lactone [6-O-phosphonato-D-glucono-1,5-lactone(2−)]: CHEBI:57955; formula C6H9O9P, charge -2; SMILES O=C1O[C@H](COP(=O)([O-])[O-])[C@@H](O)[C@H](O)[C@H]1O
- H(+) [hydron]: CHEBI:15378; formula H, charge 1; SMILES [H+]
Reaction SMILES (left to right): NC1=NC=NC2=C1N=CN2[C@@H]1O[C@H](COP(=O)([O-])OP(=O)([O-])OC[C@H]2O[C@@H]([N+]3=CC(C(=O)[O-])=CC=C3)[C@H](O)[C@@H]2O)[C@@H](O)[C@H]1OP(=O)([O-])[O-].O=P([O-])([O-])OC[C@H]1OC(O)[C@H](O)[C@@H](O)[C@@H]1O>>NC1=NC=NC2=C1N=CN2[C@@H]1O[C@H](COP(=O)([O-])OP(=O)([O-])OC[C@H]2O[C@@H](N3C=CCC(C(=O)[O-])=C3)[C@H](O)[C@@H]2O)[C@@H](O)[C@H]1OP(=O)([O-])[O-].O=C1O[C@H](COP(=O)([O-])[O-])[C@@H](O)[C@H](O)[C@H]1O.[H+]
Status: approved, chemically balanced.

Enzymes curated in Swiss-Prot (8 proteins, 7 organisms):
- Homo sapiens (Human): G6PD, Glucose-6-phosphate 1-dehydrogenase (P11413; experimental; PMID:34784249)
- Bos indicus (Zebu): G6PD, Glucose-6-phosphate 1-dehydrogenase (Q7YS37; by similarity)
- Cricetulus griseus (Chinese hamster) (Cricetulus barabensis griseus): G6PD, Glucose-6-phosphate 1-dehydrogenase (O55044; by similarity)
- Didelphis virginiana (North American opossum) (Didelphis marsupialis virginiana): G6PD, Glucose-6-phosphate 1-dehydrogenase (P15588; by similarity)
- Mus musculus (Mouse): G6pd2, Glucose-6-phosphate 1-dehydrogenase 2 (P97324; by similarity); G6pdx, Glucose-6-phosphate 1-dehydrogenase X (Q00612; by similarity)
- Osphranter robustus (Wallaroo) (Macropus robustus): G6PD, Glucose-6-phosphate 1-dehydrogenase (Q29492; by similarity)
- Rattus norvegicus (Rat): G6pdx, Glucose-6-phosphate 1-dehydrogenase (P05370; by similarity)

Literature: PMID:34784249
